MGM1 (SGD:S000005737)
GO-CAM causal activity model. Organism: Saccharomyces cerevisiae S288C.

Annotated activities:
- MGM1 has GTPase activity [sequence alignment: PMID 11038181]
- MGM1 has cardiolipin binding [direct assay: PMID 19236101]
- MGM1 acts in heme transport [mutant phenotype: PMID 32265272]
- MGM1 acts in mitochondrion organization [mutant phenotype: PMID 15125685]
- MGM1 acts in mitochondrial fusion [mutant phenotype: PMID 17055438]
- MGM1 has phosphatidic acid binding [direct assay: PMID 19236101]
- MGM1 has phosphatidylinositol-3,5-bisphosphate binding [direct assay: PMID 19236101]
- MGM1 has phosphatidylserine binding [direct assay: PMID 19236101]
Other statements:
- MGM1 (located in mitochondrial crista) [direct assay: PMID 19505460]
- MGM1 (located in mitochondrial inner boundary membrane) [direct assay: PMID 19505460]
- MGM1 (located in mitochondrial inner membrane) [direct assay: PMID 19505460]
- MGM1 (located in mitochondrial intermembrane space) [direct assay: PMID 11038181]
- MGM1 (located in mitochondrion) [high throughput direct assay: PMID 24769239]